Organism: Pseudomonas aeruginosa PAO1
Location: Cytoplasmic Membrane
General function: lipopolysaccharide transport, transport, transmembrane transport, O antigen biosynthetic process
Specific function: ATP binding, ATPase activity, coupled to transmembrane movement of substances

Gene Ontology:
Component: membrane; inner membrane complex
Function: ATP binding; ATPase activity, coupled to transmembrane movement of substances
Process: lipopolysaccharide transport; transport; transmembrane transport; O antigen biosynthetic process

Protein: membrane subunit of A-band LPS efflux transporter (wzm, PA5451)